Relations of Homo sapiens AARS2 in HumanCyc, through Pathway Commons
The pairs below are inferred automatically from reactions and complexes. Any citations are for those, not for the pair itself.

AARS2 catalyses a step that follows the step catalysed by AGXT [PMID 6783036]; AGXT2 [PMID 15779907, 20018850]; GPT [PMID 1931970]; GPT2 [PMID 11863375]; KYNU [PMID 9180257]; MOCOS; NFS1 [PMID 10639125, 12785837, 12886008, 12947415, 12970193, 15779907 and 17 more]; SCLY; SLC1A4 [PMID 11824937]; SLC36A1 [PMID 12809675]; SLC38A5; SLC6A18 [PMID 19478081].
AARS2 catalyses a step that precedes the step catalysed by AK1; AK2; AK3 [PMID 218813, 15779907]; AK4; AK5 [PMID 10215863]; AK7; AK8; AMPD1; AMPD2 [PMID 7646062, 15646034]; AMPD3; NT5C1A [PMID 8967393, 11133996]; NT5C1B; NT5C2; NT5C3A; NT5E.